Organism: Homo sapiens
Source: UniProt tissue, tissue

Members (3):
1. E2F4, KHDRBS1, OXSR1

Category: All tissue examined